MNXR101873: NADH dehydrogenase (ubiquinone-8 & 3.5 protons)

Reaction: 7 PMF (MNXM01) [side 1] + 2 NADH (MNXM10) [side 1] + 2 ubiquinone-8 (MNXM1368798) [side 1] + 2 H(+) (MNXM1) [side 1] = 7 PMF (MNXM01) [side 2] + 2 ubiquinol-8 (MNXM191) [side 1] + 2 NAD(+) (MNXM8) [side 1]
Mass and charge balanced. Transport between compartments.
Compounds:
- PMF (MNXM01; mnx:PMF), H, charge 1, SMILES [H+]
- NADH (MNXM10; chebi:57945), C21H27N7O14P2, charge -2, SMILES NC(=O)C1=CN([C@@H]2O[C@H](COP(=O)([O-])OP(=O)([O-])OC[C@H]3O[C@@H](N4C=NC5=C4N=CN=C5N)[C@H](O)[C@@H]3O)[C@@H](O)[C@H]2O)C=CC1
- ubiquinone-8 (MNXM1368798; chebi:61683), C49H74O4, charge 0, SMILES COC1=C(OC)C(=O)C(C/C=C(\C)CC/C=C(\C)CC/C=C(\C)CC/C=C(\C)CC/C=C(\C)CC/C=C(\C)CC/C=C(\C)CCC=C(C)C)=C(C)C1=O
- H(+) (MNXM1; mnx:PROTON), H, charge 1, SMILES [H+]
- ubiquinol-8 (MNXM191; chebi:61682), C49H76O4, charge 0, SMILES COC1=C(O)C(C)=C(C/C=C(\C)CC/C=C(\C)CC/C=C(\C)CC/C=C(\C)CC/C=C(\C)CC/C=C(\C)CC/C=C(\C)CCC=C(C)C)C(O)=C1OC
- NAD(+) (MNXM8; chebi:57540), C21H26N7O14P2, charge -1, SMILES NC(=O)C1=CC=C[N+]([C@@H]2O[C@H](COP(=O)([O-])OP(=O)([O-])OC[C@H]3O[C@@H](N4C=NC5=C4N=CN=C5N)[C@H](O)[C@@H]3O)[C@@H](O)[C@H]2O)=C1
EC numbers: 1.6.5.3 (Transferred entry: 7.1.1.2)

The same reaction in each source database:
- BiGG NADH6 (NADH dehydrogenase (ubiquinone-8 & 3.5 protons)): Nicotinamide adenine dinucleotide [cytosol] + Ubiquinol-8 [cytosol] + 3.5 H+ [extracellular] = 4.5 H+ [cytosol] + Nicotinamide adenine dinucleotide - reduced [cytosol] + Ubiquinone-8 [cytosol]
- ModelSEED rxn10122 (NADH dehydrogenase (ubiquinone-8 & 3.5 protons); NADH6): NADH [inside] + 4.5 H+ [inside] + Ubiquinone-8 [inside] = NAD [inside] + 3.5 H+ [outside] + Ubiquinol-8 [inside]
- ModelSEED rxn13927 (NADH dehydrogenase (ubiquinone-8 & 3.5 protons); NADH6pp): 10 NADH [inside] + 45 H+ [inside] + 10 Ubiquinone-8 [inside] = 10 NAD [inside] + 35 H+ [outside] + 10 Ubiquinol-8 [inside]
- ModelSEED rxn13928 (NADH dehydrogenase (ubiquinone-8 & 3.5 protons)): 10 NADH [inside] + 45 H+ [inside] + 10 Ubiquinone-8 [inside] = 10 NAD [inside] + 35 H+ [outside] + 10 Ubiquinol-8 [inside]
- ModelSEED rxn13935 (NADH dehydrogenase (ubiquinone-8 & 3.5 protons)): 10 NADH [inside] + 45 H+ [inside] + 10 Ubiquinone-8 [inside] = 10 NAD [inside] + 35 H+ [outside] + 10 Ubiquinol-8 [inside]
- ModelSEED rxn13945 (NADH dehydrogenase (ubiquinone-8 & 3.5 protons)): 10 NADH [inside] + 45 H+ [inside] + 10 Ubiquinone-8 [inside] = 10 NAD [inside] + 35 H+ [outside] + 10 Ubiquinol-8 [inside]
